Organism: Pseudomonas aeruginosa PAO1
Location: Cytoplasmic Membrane

Gene Ontology:
Component: membrane

Protein: hypothetical protein (PA0239)